tris(2-butoxyethyl) phosphate
Rattus norvegicus, Comparative Toxicogenomics Database, MeSH C013320

Tris(2-butoxyethyl) phosphate results in increased expression of mRNA:
- Cyp1a1, Gpx1, Gsr, Gsta2 (PMID 30974155)

Tris(2-butoxyethyl) phosphate results in increased expression of protein:
- Cyp1a1, Gsr (PMID 30974155)

Tris(2-butoxyethyl) phosphate results in decreased activity of protein:
- Bche (PMID 24685621)

Tris(2-butoxyethyl) phosphate results in increased activity of protein:
- Ggt1 (PMID 24685621)

Effects on cell and tissue processes:
- tris(2-butoxyethyl) phosphate results in increased negative regulation of cell population proliferation, in Hepatocytes, Cell Line, Tumor (PMID 30974155)
- tris(2-butoxyethyl) phosphate results in increased positive regulation of glutathione peroxidase activity, in Hepatocytes, Cell Line, Tumor (PMID 30974155)
